Receptor: CD3G
Organism: Homo sapiens
Protein name: T-cell surface glycoprotein CD3 gamma chain

Ligands in cell-cell communication lists:
- B2M (Beta-2-microglobulin): listed by CellTalkDB, EMBRACE (via LIANA), LRdb, OmniPath ligrecextra, Ramilowski 2015, iTALK; putative; PMID 32196115
- HLA-A (HLA class I histocompatibility antigen, A alpha chain): listed by CellTalkDB, LRdb, OmniPath ligrecextra, Ramilowski 2015, iTALK; putative; PMID 32196115
- HLA-B (HLA class I histocompatibility antigen, B alpha chain): listed by CellTalkDB, LRdb, OmniPath ligrecextra, Ramilowski 2015, iTALK; putative; PMID 32196115
- HLA-C (HLA class I histocompatibility antigen, C alpha chain): listed by CellTalkDB, LRdb, OmniPath ligrecextra, Ramilowski 2015, iTALK; putative; PMID 31848223
- AVP (Vasopressin-neurophysin 2-copeptin): listed by NicheNet v1; predicted
- EGF (Pro-epidermal growth factor): listed by NicheNet v1; predicted
- PIK3CB (Phosphatidylinositol 4,5-bisphosphate 3-kinase catalytic subunit beta isoform): listed by NicheNet v1; predicted
- WNT5A (Protein Wnt-5a): listed by NicheNet v1; predicted